OptFlux repository model iAbaylyiV4: Entner-Doudoroff shunt
Organism: Acinetobacter baylyi ADP1
2 reactions and 2 genes.
The model file names no subsystems; reactions are grouped by the subsystem or pathway that their identifiers have in BiGG, VMH, KEGG or MetaCyc, so a group may be only a fragment of its pathway.

1. phosphogluconate dehydratase (PGLUCONDEHYDRAT-RXN)
   6-phospho-gluconate ⇌ 2-keto-3-deoxy-6-phospho-gluconate + h2o  (cytosol)
   Genes: edd [ACIAD0542]

2. 2-dehydro-3-deoxyphosphogluconate aldolase (KDPGALDOL-RXN)
   2-keto-3-deoxy-6-phospho-gluconate ⇌ pyruvate + glyceraldehyde-3-phosphate  (cytosol)
   Genes: eda [ACIAD0543]